# Ubiquitin E3 ligase (Socs1, Tceb1, Tceb2, Cul5, Rbx1)

Organism: Rattus norvegicus
Source: CORUM
Purification: coimmunoprecipitation
Reference: PMID 11384984

Ubiquitin E3 ligases covalently attach ubiquitin to a lysine residue on target proteins. The ubiquitin ligase is referred to as an E3 and operates in conjunction with an E1 ubiquitin-activating enzyme and an E2 ubiquitin-conjugating enzyme. Polyubiquitination marks proteins for degradation by the proteasome.

Subunits (5):
- Cul5 (cullin 5): Cullin-5
- Elob (elongin B): Transcription elongation factor B polypeptide 2
- Eloc (elongin C): Transcription elongation factor B polypeptide 1
- Rbx1 (ring-box 1): Protein Rbx1
- Socs1 (suppressor of cytokine signaling 1): Suppressor of cytokine signaling 1

Synonyms: Socs1-Elongin BC-Cul5-Rbx1 complex
Functions: protein ubiquitination; ubiquitin-dependent protein catabolic process
